FARS2 (Homo sapiens): relations recorded in Comparative Toxicogenomics Database
Pathway Commons computed the links between genes from records about chemicals. Many just mean that two genes share a chemical or a treatment in the cited papers.

FARS2 has its expression controlled by NOG [PMID 27188386].
FARS2 is affected by (-)-epigallocatechin 3-gallate [PMID 22079256]; 2,2',5,5'-tetrachlorobiphenyl [PMID 36804509]; 5-aza-2'-deoxycytidine [PMID 23300844]; 5-fluorouracil [PMID 16101138]; Aflatoxin B2 alpha [PMID 30157460]; CGP 52608 [PMID 28238834]; N-Nitrosopyrrolidine [PMID 32234424]; O-methyleugenol [PMID 32234424]; aflatoxin B1 [PMID 19770486, 20106945, 21641981, 27153756, 30157460]; aristolochic acid A [PMID 33212167]; atrazine [PMID 22378314]; benzene [PMID 19162166]; benzo[a]pyrene [PMID 15034205, 19770486, 20064835, 20106945, 21632981, 21715664 and 5 more]; benzo[a]pyrene diol epoxide I [PMID 20382639, 26238291]; bis(2-chloroethyl) sulfide [PMID 25102026]; bisphenol A [PMID 31601247, 33376534]; cisplatin [PMID 19561079, 23300844]; copper(II) sulfate [PMID 19549813]; dorsomorphin [PMID 27188386]; ethyl methanesulfonate [PMID 23649840]; formaldehyde [PMID 23649840]; fulvestrant [PMID 31601247]; lipopolysaccharide [PMID 31059760]; nickel sulfate [PMID 22714537]; ouabain [PMID 16412265].
FARS2 is affected by ozone [PMID 35430440]; paracetamol [PMID 29067470, 31059760]; potassium chromate [PMID 22079256]; teriflunomide [PMID 29427785]; valproic acid [PMID 23179753, 26272509, 27188386, 29154799].
FARS2 is in a complex with RORA.